D-alanine biosynthesis in Caulobacter vibrioides (strain ATCC 19089 / CIP 103742 / CB 15) (Caulobacter crescentus)

Class: Amino-acid biosynthesis

Sub-pathway: D-alanine from L-alanine
Step 1 of 1: Alanine racemase, gene alr (CC_1661), UniProt Q9A7Q9, EC 5.1.1.1
  L-alanine = D-alanine [RHEA:20249]
  Cofactors: pyridoxal 5'-phosphate
  Evidence for the pathway: by sequence model
